Protein: DYNLT1 (dynein light chain Tctex-type 1)
Species: Homo sapiens
Database: PhosphoSitePlus regulatory sites
Protein type: Microtubule-binding; Motility/polarity/chemotaxis; Motor
UniProt: P63172

Modified sites with a known effect (2):
- S82 phosphorylation: AGLHTASsCFWDSST | domain Tctex-1 | function: molecular association, regulation | process: cytoskeletal reorganization | protein binding: Rhodopsin (induced); DNCLI1 (disrupted) | note: S82E mutant showed significant microtubule breakage, compared to hypoxia control, release of cytochrome c agravated, ATP synthesis was lower in S82E mutant   ; S82E mutant TCTEL1 is excluded, while S82A mutant protein is impaired in release, from dynein complexes; S82E and S82A mutants cause relocalization of rhodopsin | PMID 16956385; 24170091
- T94 phosphorylation: SSTDGSCtVRWENKT | domain Tctex-1 | function: activity, induced; molecular association, regulation; intracellular localization | process: cell cycle regulation; cell differentiation, induced; cell growth, induced; cytoskeletal reorganization | protein binding: TIM-1 (disrupted) | PMID 21394082; 23954591; 29693725; 37726137
